cellobiose/Exchange in an organism that the file does not name
Subsystem of OptFlux repository model iBif452, a genome-scale metabolic model of an organism that the file does not name. It holds 1 reaction.

Boundary reactions, extraorganism, closed by default: Cellobiose_C12H22O11.